Pathway figure: Co-regulation analysis among 6 potential internal control genes (ICGs)
Paper: The dilution effect and the importance of selecting the right internal control genes for RT-qPCR: a paradigmatic approach in fetal sheep. Huaisheng Xu, et al. BMC Res Notes. 2015;8:58. PMC4352295, F3
Automatic matches of the figure's words to Homo sapiens gene names (unchecked): IFNG, IL4, TNF, MAPT, PSEN1, APP, TUBB, RPLP0, PPIA, ACTB, HPRT1, FOS, MYCN, MYC, SRF, GTF2B, TP53, MECP2, MBD2

Caption: Co-regulation analysis among 6 potential internal control genes (ICGs). The network analysis of potential co-regulation among 6 ICGs was performed with Ingenuity Pathway Analysis (IPA). Solid lines indicate direct interactions and dotted lines indirect interactions. Edge labels indicate effects on gene expression (E), protein-DNA interactions (PD), effect on transcription (T) and protein-protein interactions (PP). Arrows indicate the direction of the effect. ICGs: HPRT1 (hypoxanthine phosphoribosyltransferase), PPIA (peptidylprolyl isomerase A), 18S (18S ribosomal rRNA), ACTB (beta actin), RPLPO (ribosomal protein, large, P0) and TUBB (beta-tubulin). Potential co-regulators: IFNG (interferon gamma), IL4 (Interleukin 4), TNF (tumor necrosis factor), MAPT (microtubule-associated protein tau), PSEN1 (presenilin 1), APP (amyloid bet (A4) precursor protein), FOS (FBJ murine osteosarcoma viral), MYCN (v-myc cytelomatosis viral oncogene homolog), MYC (v-myx cytelomatosis viral), SRF (serum response factor), NFE2L2 (nuclear factor-like 2), GTF2B (general transcription factor IIB), MBD2 (methyl-CpG binding domain protein 2), MECP2 (methyl CpG binding protein 2), TP53 (tumor protein p53).
